Curated chemical-gene interactions, Comparative Toxicogenomics Database
Organism: organism not stated

The compound binds to protein:
- NR0B2 (PMID 22136251)

Compound: 6-(3'-(1-adamantyl)-4'-hydroxyphenyl)-5-chloronaphthalenecarboxylic acid (MeSH C488107)
